TGFB and Iron Differently Alter HBV Replication in Human Hepatocytes through TGFB/BMP Signaling and Cellular MicroRNA Expression
TGF-β and Iron Differently Alter HBV Replication in Human Hepatocytes through TGF-β/BMP Signaling and Cellular MicroRNA Expression. Sun O. Park, et al. PLoS One. 2012;7(6):e39276. PMC3377643, Figure 2

Shows gene expression changes in 2.2.15 cells treated by 20 ng/ml TGF-β for 48 h versus untreated controls. Changes were mapped with curated pathways in Ingenuity Pathway Analysis. Genes with increased expression are shown in red color and genes with decreased expression are shown in blue relative to untreated control cells.

Text mining of the figure suggests these Homo sapiens genes: SMAD2, GRB2, SKI, SMAD7, TRAF6, VDR, TFE3, HOXC8, RUNX2, RUNX3, PITX2, GSC, NODAL, TLX2
